Evolution of the PI3K-Akt pathway from a modular perspective: focusing on the role of the SH2 domains of p85
Modular evolution of phosphorylation-based signalling systems. Jing Jin, et al. Philos Trans R Soc Lond B Biol Sci. 2012 Sep 19;367(1602):2540-2555. PMC3415845, F5

Evolution of the PI3K-Akt pathway from a modular perspective: focusing on the role of the SH2 domains of p85. (a–c) These panels show a gradation of organismal complexity as represented by modern organisms. (a) Total absence of the PI3K system in the fungi (Saccharomyces cerevisiae). (b) The limited PI3K-Akt system in the slime mould (Dictyostelium discoideum) responds primarily to GPCR activation, with no direct pTyr involvement. The N- to C-terminal order of domains in p110 (Dd_PIKA/B, type class IB) is Ras-binding domain (Ras_bind.), C2 domain, Helical domain (unmarked) and the kinase domain (catalytic). PH domain-containing Akt Ser/Thr kinase is recruited by the products of PI3K, PtdIns(3,4)P and PtdIns(3,4,5)P, and is activated. Akt directs limited downstream signalling responses. Arrows indicate directions of the pathways. (c) The fully evolved PI3K class I enzymes (shown with human proteins) are able to mediate RTK signalling via the functions of the SH2 adaptor p85 (for the class IA type PI3K). In N- to C-terminal order, p85 contains an SH3 domain, a BH domain, an SH2 domain, a p110-binding domain (p110_bind.) and a second SH2 domain. The SH2 domains of p85 bind pTyr on membrane receptors and adaptors. The new class IA type p110 enzyme contains an N-terminal p85-binding domain (p85_bind.). The activation of class IB type p110γ remains GPCR- (and Ras-) responsive with p101 acting as its adaptor; however, its role in Akt activation has become less prominent (as indicated by shading). The new catalytic class IA type of p110α/β/δ is activated primarily in response to RTK signalling, and mediates potent Akt activation, which in turn leads to a broad range of downstream pSer/pThr events.
